Possible Homo sapiens genes, matched automatically to the figure's text: KMT5B, KMT5A, FANCD2, PHF8, PHF2, KMT5C, NSD2, MDC1, RNF8, RNF168

Caption: Diagram of major H4K20-related proteins and their proposed role in DNA double stranded break (DSB) repair. (A) Lysine methyl transferase (KMT) 5A, KMT5B, and KMT5C are the three main enzymes involved in the sequential mono, di, and tri-methylation of H4K20. Other potential H4K20 methyl transferases include the NSD gene family. Lysine demethylase 4A (KDM4A/JMJD2A), lysine-specific histone demethylase 1 neuronal isoform (LSD1n), plant homeodomain finger 8 (PHF8), and PHF2 are demethylases known to act on H4K20. Malignant brain tumor domain-containing proteins (MBTD1, L3MBTL1), Fanconi Anemia Complementation Group D2 (FANCD2), and p53-bindng protein (TP53BP1, 53BP1) are examples of readers of H4K20 methyl marks. Protein TP53BP1 is a checkpoint protein that binds H4K20me1/me2 and other histone modifications that occur in response to DNA damage to facilitate DSB repair via non-homologous end joining (NHEJ). (B) The NHEJ pathway is the preferred method of repair during the G1-phase of the cell cycle [,]. DNA DSBs (red bolt) are recognized by the MRN complex (MRE11/RAD50/NBS1) binding, which leads to autophosphorylation of ATM kinase and phosphorylation of histone H2AX on S 139 (γ-H2AX). This creates a biding site for mediator of DNA damage checkpoint protein 1 (MDC1), which recruits the E3 ubiquitin ligases, RNF8 and RNF168, to establish polyubiquitination marks at the break sites []. These ubiquitination events recruit TP53BP1 and BRCA1 to the damage site. TP53BP1 binds H4K20me1, H4K20me2, and H2AK15 (ubiquitinated by RNF168) and mediates a cascade of events that prevents end resection, signaling NHEJ factors, including p53, to either repair the DNA or execute apoptosis/autophagy [].
Paper: Histone 4 Lysine 20 Methylation: A Case for Neurodevelopmental Disease. Rochelle N. Wickramasekara, et al. Biology (Basel). 2019 Mar;8(1):11. PMC6466304, F2
Pathway figure: Diagram of major H4K20-related proteins and their proposed role in DNA double stranded break (DSB) repair
